Regulated operon: yhjCB
Species: Bacillus subtilis 168
Database: DBTBS 4.1

Genes
Genes Synonyms Direction Genome position Function COG ID
yhjC
- 1120628..1120828

 
yhjB
- 1119162..1120631 COG0591ER

Operon evidence: Genome analysis; downstream gene is on the opposite strand
Reference: Genbank Y14081

Promoters

Binding factor Regulation Location Absolute position Binding seq.(cis-element) Experimental evidence
ComK Positive ND 1120937..1120958 AAAATAAATTTATTTATAATTC Ogura M, et al. (2002): AR RG HM DB
ComK Positive ND 1120902..1120922 CACTCCAAAAAATGACATGTG Ogura M, et al. (2002): AR RG HM DB

Terminator

Terminator sequence Absolute position Position from stop codon Free energy [kcal/mol] Downstream of
AAAAAGCAATCTGGACACCAGATTGCTTTTTCTTATTTACC
     >>>>>>>>>   <<<<<<<<<
1119130..1119150
12..32
-14.5
yhjB
